Glyphosate (part 1 of 3)
Mus musculus, Comparative Toxicogenomics Database, MeSH D000097797

Glyphosate results in increased expression of mRNA:
- Abca2, Abhd15, Abtb2, Acan, Ache, Adamtsl4, Adipor2, Ahnak2, Ak3, Ampd3, Ankrd13a, Anln, Arhgef10, Arid5b, Arrdc2, Arrdc3, Atp11a, B3galt5, Bag3, Bcl2l1, Ca14, Card10, Castor1, Cdc37l1, Cdh23, Cdr2l, Chrm2, Chrm5, Chrna6, Cntn2, Cpeb3, Cpm, Csf1, Cybc1, Daam2, Dclre1b, Ddc, Ddit4, Disp2, Dlk1, Dnase1, Dock5, Dzip1, Emilin2, Endod1, Entpd3, Ermp1, Errfi1, Exoc6b, F3, Fibin, Foxn3, Fstl1, Gabrq, Gch1, Gpr165, Gprin2, Hapln2, Hcrtr2, Irs2, Irs4, Itpk1, Itsn1, Kank4, Kcns3, Kif13a, Klf15, Klhdc7a, Lancl3, Lifr, Limk1, Lipe, Lpin1, Lrrc8a, Luzp1, Maff, Mafk, Magel2, Marchf8, Mast4, Mat2a, Mc4r, Mfsd2a, Micall1, Mobp, Mtmr10, Mtmr4, Myrf, Ncf1, Nde1, Nfkbia, Nhs, Nrros, Oprl1, Otud7b, P2ry1, Pacs2, Paqr8, Pdk4, Pdzd7, Peg10, Peg3, Peli3, Pfkfb3, Phactr4, Pign, Pla2g3, Plcl1, Pld1, Plekhf1, Plekhh1, Plin4, Plp1, Plpp2, Plxnb3, Polr3e, Ptpdc1, Rapgef3, Rassf4, Ret, Rftn1, Rhou, Rhpn2, Rimkla, Rtkn2, Scg2, Serpina3n, Serpind1, Sgk1, Sh3bp2, Sh3pxd2b, Sipa1l2, Slc25a33, Slc38a2, Slc45a3, Slc5a3, Slc6a3, Slc6a8, Slco3a1, Smco3, Smim17, Smoc1, Snx30, Sos1, Spsb1, Susd2, Syne3, Tcp11l1, Tent5a, Tma16 (PMID 35897073)
- Tmcc3, Tns1, Tns3, Traf3, Trh, Tro, Trp53bp1, Tsc22d3, Ttbk2, Usp29, Usp54, Vwc2l, Wasf2, Zcchc24, Zdbf2, Zdhhc20, Zfp276, Zfp516, Zfp536, Zfyve27, Zim1 (PMID 35897073)
- Abi3, Baiap2l1, Cyp2a5, Cyp2b10, Duoxa1, Gpr149, Gpr88, Hrnr, Ier5, Isl1, Krt20, Lrat, Med1, Nr1h4, Or1ab2, Or4k35, Or5h23, Or8b48, Or9k2, Pcsk9, Raet1e, Rarb, Sh3rf2, Six3, Slc22a2, Slc35d3, Sult6b1, Tac1, Tbc1d14, Tff2, Trappc12, Trim12a, Zar1, Zc2hc1c, Zfp661 (PMID 33713393)
- Amy2a2, Ano2, Cacng7, Dsg2, Fos, Gabrb1, Gsta2, H3c2, Hao1, Il1r2, Kcnt2, Lrrc61, Lrrtm4, Nnt, Odad2, Piezo2, Ptgs2, Scrn1, Spag17, Thbs1, Tmem182, Tnr, Ugt1a10, Unc5c, Zfp977 (PMID 35489704)
- Abat, Acacb, Atp5f1b, C3, Cd46, Clu, Eno1b, F13b, F8, Fbp1, Fga, Fgg, Hadha, Hadhb, Il1b, Mcat, Minpp1, Pccb, Ppt1, Sdha (PMID 36608876)
- Ldha, Mir129b, Mir143, Mir19a, Mir301, Mir3088, Mir340, Mir362, Mir5104, Mir542, Mir582, Mir671, Mir7007, Mirlet7g, Pgk1, Pkm, Slc2a1 (PMID 36572786)
- Acaca, Fasn, Hmgcr, Hmgcs1, Hmgcs2, Ppara, Scd1, Srebf1, Srebf2 (PMID 31374489)
- Bax, Bcl2, Dazl, Foxo1, Nanos3, Sohlh2 (PMID 30785197)
- Atg14, Gpx3, Map1lc3a, Sod2 (PMID 31352102)
- Cyp11a1, Cyp19a1, Fshb, Lhb (PMID 30245445)
- Becn1, Cat, Trhr (PMID 33159990)
- Grin1, Ntrk2, Tnf (PMID 32067069)
- Krt4, Mpc1, Pgr (PMID 37657410)
- Nr1d1 (PMID 33957581)
- Sod1 (PMID 33348142)
- Xaf1 (PMID 29908847)

Glyphosate results in decreased expression of mRNA:
- Arhgap15, Btg2, Calm2, Ccl27a, Ccn1, Cdc42ep3, Cntn4, Dbp, Ddx5, Dusp1, Ewsr1, Fam241b, Fbxo6, Fos, Fus, Gng10, Gucy1b1, H2ac22, H2bc15, H4c1, H4c12, H4c9, Hnrnpl, Id3, Ier2, Kcnmb4, Lypd6, Mex3b, Mycn, Mylip, Pcgf2, Ptn, Rmrp, Rnu12, Rpl31, Rps13, Serp2, Sox9, Sumo2, Tmem68, Tnfsf10, Txnl4b, Vps25, Vps37b, Wnt9a, Zfp36l1 (PMID 35897073)
- Agr2, Atp13a4, Ccdc9, Ccrl2, Cyct, Cyp3a44, Drd4, Tent5a, Fibcd1, Fmo3, Foxb1, Gtsf1l, Krtap19-9b, Lct, Lhx1, Nhlrc3, Omt2b, Or1j4, Or4d10b, Or4k44, Or7g18, Paqr9, Pax3, Runx1, Spink8, Srxn1, Stx11, Sulf1, Taar7e, Tdo2, Tfap2a, Usp9y, Vmn1r72, Zfp78 (PMID 33713393)
- Chtf8, Ebf2, Glod5, Gp2, H2-Q6, H2-Q7, H3c15, Hs6st3, Ifi44, Ifit1, Iglon5, Klhl32, Oas1h, Pcdhac2, Pcsk1, Scd2, Slc17a8, Spink13, Tex11, Trim17, Usp13, Xkr9, Zfp13 (PMID 35489704)
- Clock, Mir101a, Mir1195, Mir135b, Mir20a, Mir219a-2, Mir298, Mir363, Mir375, Mir382, Mir409, Mir455, Mir504, Mir5104, Mir671, Mir7081, Mir7219, Mir8096, Mir8103, Mirlet7d, Pdk1, Per1, Per3 (PMID 36572786)
- mt-Co1, mt-Co3, Cox7c, Klk1, Mas1, mt-Nd2, mt-Nd3, mt-Nd4l, mt-Nd5, Ndufa3, Ndufa5, Ndufb4c, Ren1, Serpina5 (PMID 36608876)
- Ldhal6b, Nme2, Pgam2, Pnp2, Sdhb, Uqcr10 (PMID 37087751)
- Bmal1, Cyp11a1, Cyp17a1, Per2, Star (PMID 33957581)
- Slc5a5, Tg, Tpo, Tshr (PMID 33159990)
- Cyp1a1, S100b, Tubb3 (PMID 33348142)
- Atp5f1d, Cs (PMID 37657410)
- Fshr, Gnrh1 (PMID 30245445)
- Kit, Sall4 (PMID 30785197)
- Shbg, Vim (PMID 24273285)
- Bcl2 (PMID 31352102)
- Bdnf (PMID 32067069)
- Hsd3b1 (PMID 10964798)

Glyphosate results in decreased expression of protein:
- Acadl, Acly, Acsf2, Acsl5, Akr1c14, Akr1c18, Aldh16a1, Angpt4, Apoe, Arf3, Arhgdia, Canx, Cap1, Cct4, Cct8, Cdc42, Cisd1, Clpx, Col1a1, Copa, Crot, Ctbp2, Cul1, Cyp2a4, Dctn1, Ddah1, Ddx3x, Ddx6, Dnaja2, Eef2, Eif3a, Eif3c, Eif3f, Eif3m, Eif5, Ephx2, Eprs1, Etf1, Fkbp4, Fkbp5, G3bp1, Gamt, Gcdh, Gclm, Gne, Gstm1, H1f0, Hnrnpa1, Hspa4, Idh2, Idh3a, Inha, Irf9, Khdc3, Mlxipl, Mthfd1, Myh9, Oplah, Papss2, Pbx1, Pdhb, Pdia5, Ppia, Prkar1a, Psmd11, Psmd2, Rdx, Rpl10a, Rpl13, Rpl24, Rpl35a, Scp2, Sec23a, Sf3a3, Smarcc1, Snrnp70, Srsf3, Sult1a1, Tars1, Trf, Tpmt, Ttll12, Txnl1, Ube2i, Uchl1, Zp2 (PMID 37208198)
- Acsl1, Aldh4a1, Apoa2, Arhgap29, Atl3, Auh, Bsg, Cgn, Clint1, Cox5a, Cyp2c37, Cyp2c40, Cyp2d10, Cyp2d22, Dhrs1, Dpysl2, Echdc3, Eef1a2, Ethe1, Fmo1, Gbp2, Hacd3, Hmgn5, Hpx, Hsd17b13, Mob1a, Mri1, Ndrg2, Ndufv1, Prkar2b, Prss1, Psmd5, Psme1, Pygl, Rpl19, Rpl28, Rps13, Sec61a1, Tns3, Tpp2, Tpt1, Ywhab (PMID 36173347)
- Cat, mt-Co1, Ndufb4 (PMID 36608876)
- Bcl2, Xiap (PMID 29908847)
- Pcna (PMID 37615203)
- Sod1 (PMID 20045496)
- Star (PMID 10964798)
- Tshb (PMID 33159990)

Glyphosate results in increased expression of protein:
- Aadac, Adi1, Aldh7a1, Anp32a, Atox1, Bola1, Capza2, Col14a1, Col3a1, Cox5b, Cst3, Cstb, Cth, Cyp17a1, Des, Dglucy, Dkc1, Dmgdh, Dnah7b, Eef2, Eif4a1, Emilin1, Esd, Fbn1, Fgd5, Gc, Got1, Gstm7, H2ac20, H2ac21, H2-K1, Hba-a1, Hbb-b2, Hibadh, Hnrnpk, Krt7, Krt8, Lamb2, Lamc1, Mcam, Mcee, Mlec, Mtch2, Mup22, Ndufa5, Ndufb3, Nipsnap3b, Nolc1, Otc, Pcbd1, Pcbp4, Pepd, Postn, Ppa2, Psat1, Psme2b, Pygl, Ralgapa1, Rnh1, Rps25, Ruvbl1, S100a13, Selenbp1, Shmt2, Tdo2, Tgm2, Ugdh (PMID 37208198)
- Arpc4, Calm2, Calu, Cluh, Copa, Cox7c, Dbt, Eif1ax, Eif4g1, Hibch, Keg1, Macrod1, Mavs, Nup214, Pabpc1, Park7, Pdxdc1, Ppa1, Psmb5, Rack1, Rbp1, Rps21, Rps26, Rps27l, Rps28, Rrbp1, Sec16a, Srp72, Srsf1, Tubb4a, Tufm, Uso1, Ythdf3 (PMID 36173347)
- Anxa2, Ca3, Eef1a1, Prdx2, S100a6, S100a9, Stfa3 (PMID 20045496)
- C3, Fbp1, Gpt, Hadha, Il1b, Ldha, Sdha (PMID 36608876)
- Ifng, Il10, Il13, Il33, Il5, Tslp (PMID 25172162)
- Bax, Xaf1 (PMID 29908847)
- Atg12 (PMID 31352102)
- Grin1 (PMID 30907447)
- Nr1d1 (PMID 33957581)
- Trh (PMID 33159990)

Glyphosate affects the expression of protein:
- Actg2, Alb, Hnrnpm, Ighg2b, Krt6a, Krt78, Rpl30 (PMID 20045496)

Glyphosate affects the expression of mRNA:
- Chtf8, Epo, Fgfr1op2, Pygo2 (PMID 35489704)
- Dio2, Slc16a2 (PMID 33159990)
- Dbp (PMID 33957581)

Glyphosate results in decreased activity of protein:
- Ache (PMID 30682438)
- Cat (PMID 30245445)
- Cyp11a1 (PMID 10964798)

Glyphosate results in increased activity of protein:
- Casp3 (PMID 22546541)
- Trp53 (PMID 22634143)

Glyphosate results in increased cleavage of protein:
- Casp3, Parp1 (PMID 29908847)

Glyphosate results in increased expression of protein modified form:
- H2ax (PMID 31352102)

Glyphosate results in increased expression of mRNA alternative form:
- Star (PMID 10964798)

Interactions in context:
- [lard co-treated with Cholesterol, Dietary co-treated with Dietary Sucrose co-treated with Fructose co-treated with Glucose co-treated with Glyphosate] results in increased expression of ACSBG1 mRNA (PMID 37567420)
- [lard co-treated with Cholesterol, Dietary co-treated with Dietary Sucrose co-treated with Fructose co-treated with Glucose co-treated with Glyphosate] results in increased expression of ADAM19 mRNA (PMID 37567420)
- [lard co-treated with Cholesterol, Dietary co-treated with Dietary Sucrose co-treated with Fructose co-treated with Glucose co-treated with Glyphosate] results in increased expression of AIF1 mRNA (PMID 37567420)
- [lard co-treated with Cholesterol, Dietary co-treated with Dietary Sucrose co-treated with Fructose co-treated with Glucose co-treated with Glyphosate] results in decreased expression of AKR1C6 mRNA (PMID 37567420)
- [lard co-treated with Cholesterol, Dietary co-treated with Dietary Sucrose co-treated with Fructose co-treated with Glucose co-treated with Glyphosate] results in increased expression of APOL9A mRNA (PMID 37567420)
- [lard co-treated with Cholesterol, Dietary co-treated with Dietary Sucrose co-treated with Fructose co-treated with Glucose co-treated with Glyphosate] results in increased expression of APOL9B mRNA (PMID 37567420)
- [lard co-treated with Cholesterol, Dietary co-treated with Dietary Sucrose co-treated with Fructose co-treated with Glucose co-treated with Glyphosate] results in increased expression of APOO-PS mRNA (PMID 37567420)
- [2,4-Dichlorophenoxyacetic Acid co-treated with Glyphosate co-treated with lard co-treated with Cholesterol co-treated with Glucose co-treated with Sucrose co-treated with Fructose] results in decreased expression of AR protein (PMID 37615203)
- [lard co-treated with Cholesterol, Dietary co-treated with Dietary Sucrose co-treated with Fructose co-treated with Glucose co-treated with Glyphosate] results in increased expression of ARL5C mRNA (PMID 37567420)
- [lard co-treated with Cholesterol, Dietary co-treated with Dietary Sucrose co-treated with Fructose co-treated with Glucose co-treated with Glyphosate] results in decreased expression of ARSJ mRNA (PMID 37567420)
- Melatonin inhibits the reaction [Glyphosate results in increased expression of ATG12 protein] (PMID 33159990)
- [lard co-treated with Cholesterol, Dietary co-treated with Dietary Sucrose co-treated with Fructose co-treated with Glucose co-treated with Glyphosate] results in increased expression of B2M mRNA (PMID 37567420)
- [lard co-treated with Cholesterol, Dietary co-treated with Dietary Sucrose co-treated with Fructose co-treated with Glucose co-treated with Glyphosate] results in increased expression of BATF2 mRNA (PMID 37567420)
- Melatonin inhibits the reaction [Glyphosate results in increased expression of BAX mRNA] (PMID 33159990)
- XAF1 protein affects the reaction [Glyphosate results in increased expression of BAX protein] (PMID 29908847)
- [lard co-treated with Cholesterol, Dietary co-treated with Dietary Sucrose co-treated with Fructose co-treated with Glucose co-treated with Glyphosate] results in decreased expression of BCL11A mRNA (PMID 37567420)
- Melatonin inhibits the reaction [Glyphosate results in decreased expression of BCL2 mRNA] (PMID 33159990)
- Melatonin inhibits the reaction [Glyphosate results in decreased expression of BCL2 protein] (PMID 33159990)
- [lard co-treated with Cholesterol, Dietary co-treated with Dietary Sucrose co-treated with Fructose co-treated with Glucose co-treated with Glyphosate] results in increased expression of BCL2A1D mRNA (PMID 37567420)
- [lard co-treated with Cholesterol, Dietary co-treated with Dietary Sucrose co-treated with Fructose co-treated with Glucose co-treated with Glyphosate] results in increased expression of BMPER mRNA (PMID 37567420)
- [lard co-treated with Cholesterol, Dietary co-treated with Dietary Sucrose co-treated with Fructose co-treated with Glucose co-treated with Glyphosate] results in increased expression of BST2 mRNA (PMID 37567420)
- [lard co-treated with Cholesterol, Dietary co-treated with Dietary Sucrose co-treated with Fructose co-treated with Glucose co-treated with Glyphosate] results in increased expression of C4B mRNA (PMID 37567420)
- [lard co-treated with Cholesterol, Dietary co-treated with Dietary Sucrose co-treated with Fructose co-treated with Glucose co-treated with Glyphosate] results in decreased expression of CABP4 mRNA (PMID 37567420)
- Melatonin inhibits the reaction [Glyphosate results in increased cleavage of CASP3 protein] (PMID 33159990)
- XAF1 protein affects the reaction [Glyphosate results in increased cleavage of CASP3 protein] (PMID 29908847)
- Melatonin inhibits the reaction [Glyphosate results in increased expression of CAT mRNA] (PMID 33159990)
- [lard co-treated with Cholesterol, Dietary co-treated with Dietary Sucrose co-treated with Fructose co-treated with Glucose co-treated with Glyphosate] results in decreased expression of CCDC190 mRNA (PMID 37567420)
- [lard co-treated with Cholesterol, Dietary co-treated with Dietary Sucrose co-treated with Fructose co-treated with Glucose co-treated with Glyphosate] results in increased expression of CCL2 mRNA (PMID 37567420)
- [lard co-treated with Cholesterol, Dietary co-treated with Dietary Sucrose co-treated with Fructose co-treated with Glucose co-treated with Glyphosate] results in increased expression of CCNB1 mRNA (PMID 37567420)
- [lard co-treated with Cholesterol, Dietary co-treated with Dietary Sucrose co-treated with Fructose co-treated with Glucose co-treated with Glyphosate] results in increased expression of CCR7 mRNA (PMID 37567420)
- [lard co-treated with Cholesterol, Dietary co-treated with Dietary Sucrose co-treated with Fructose co-treated with Glucose co-treated with Glyphosate] results in increased expression of CD163 mRNA (PMID 37567420)
- [lard co-treated with Cholesterol, Dietary co-treated with Dietary Sucrose co-treated with Fructose co-treated with Glucose co-treated with Glyphosate] results in decreased expression of CD19 mRNA (PMID 37567420)
- [lard co-treated with Cholesterol, Dietary co-treated with Dietary Sucrose co-treated with Fructose co-treated with Glucose co-treated with Glyphosate] results in increased expression of CD300A mRNA (PMID 37567420)
- [lard co-treated with Cholesterol, Dietary co-treated with Dietary Sucrose co-treated with Fructose co-treated with Glucose co-treated with Glyphosate] results in increased expression of CD48 mRNA (PMID 37567420)
- [lard co-treated with Cholesterol, Dietary co-treated with Dietary Sucrose co-treated with Fructose co-treated with Glucose co-treated with Glyphosate] results in increased expression of CD52 mRNA (PMID 37567420)
- [lard co-treated with Cholesterol, Dietary co-treated with Dietary Sucrose co-treated with Fructose co-treated with Glucose co-treated with Glyphosate] results in increased expression of CD6 mRNA (PMID 37567420)
- [lard co-treated with Cholesterol, Dietary co-treated with Dietary Sucrose co-treated with Fructose co-treated with Glucose co-treated with Glyphosate] results in increased expression of CD74 mRNA (PMID 37567420)
- [lard co-treated with Cholesterol, Dietary co-treated with Dietary Sucrose co-treated with Fructose co-treated with Glucose co-treated with Glyphosate] results in increased expression of CDK1 mRNA (PMID 37567420)
- [lard co-treated with Cholesterol, Dietary co-treated with Dietary Sucrose co-treated with Fructose co-treated with Glucose co-treated with Glyphosate] results in decreased expression of CELF3 mRNA (PMID 37567420)
- [lard co-treated with Cholesterol, Dietary co-treated with Dietary Sucrose co-treated with Fructose co-treated with Glucose co-treated with Glyphosate] results in increased expression of CKAP2 mRNA (PMID 37567420)
- [lard co-treated with Cholesterol, Dietary co-treated with Dietary Sucrose co-treated with Fructose co-treated with Glucose co-treated with Glyphosate] results in decreased expression of CLEC2E mRNA (PMID 37567420)
- [lard co-treated with Cholesterol, Dietary co-treated with Dietary Sucrose co-treated with Fructose co-treated with Glucose co-treated with Glyphosate] results in increased expression of CLEC4N mRNA (PMID 37567420)
- [lard co-treated with Cholesterol, Dietary co-treated with Dietary Sucrose co-treated with Fructose co-treated with Glucose co-treated with Glyphosate] results in increased expression of CLSPN mRNA (PMID 37567420)
- [lard co-treated with Cholesterol, Dietary co-treated with Dietary Sucrose co-treated with Fructose co-treated with Glucose co-treated with Glyphosate] results in increased expression of COL8A2 mRNA (PMID 37567420)
- [lard co-treated with Cholesterol, Dietary co-treated with Dietary Sucrose co-treated with Fructose co-treated with Glucose co-treated with Glyphosate] results in decreased expression of COX6A2 mRNA (PMID 37567420)
- [lard co-treated with Cholesterol, Dietary co-treated with Dietary Sucrose co-treated with Fructose co-treated with Glucose co-treated with Glyphosate] results in increased expression of CXCL10 mRNA (PMID 37567420)
- [lard co-treated with Cholesterol, Dietary co-treated with Dietary Sucrose co-treated with Fructose co-treated with Glucose co-treated with Glyphosate] results in increased expression of CXCL9 mRNA (PMID 37567420)
- [lard co-treated with Cholesterol, Dietary co-treated with Dietary Sucrose co-treated with Fructose co-treated with Glucose co-treated with Glyphosate] results in increased expression of DEFB19 mRNA (PMID 37567420)
- [lard co-treated with Cholesterol, Dietary co-treated with Dietary Sucrose co-treated with Fructose co-treated with Glucose co-treated with Glyphosate] results in increased expression of DHX58 mRNA (PMID 37567420)
- Melatonin inhibits the reaction [Glyphosate affects the expression of DIO2 mRNA] (PMID 33159990)
- [lard co-treated with Cholesterol, Dietary co-treated with Dietary Sucrose co-treated with Fructose co-treated with Glucose co-treated with Glyphosate] results in decreased expression of DIRAS2 mRNA (PMID 37567420)
- [lard co-treated with Cholesterol, Dietary co-treated with Dietary Sucrose co-treated with Fructose co-treated with Glucose co-treated with Glyphosate] results in increased expression of DNASE1L3 mRNA (PMID 37567420)
- [lard co-treated with Cholesterol, Dietary co-treated with Dietary Sucrose co-treated with Fructose co-treated with Glucose co-treated with Glyphosate] results in decreased expression of DPP6 mRNA (PMID 37567420)
- [lard co-treated with Cholesterol, Dietary co-treated with Dietary Sucrose co-treated with Fructose co-treated with Glucose co-treated with Glyphosate] results in decreased expression of EFHC1 mRNA (PMID 37567420)
- [lard co-treated with Cholesterol, Dietary co-treated with Dietary Sucrose co-treated with Fructose co-treated with Glucose co-treated with Glyphosate] results in increased expression of EPSTI1 mRNA (PMID 37567420)
- [lard co-treated with Cholesterol, Dietary co-treated with Dietary Sucrose co-treated with Fructose co-treated with Glucose co-treated with Glyphosate] results in increased expression of F13A1 mRNA (PMID 37567420)
- [lard co-treated with Cholesterol, Dietary co-treated with Dietary Sucrose co-treated with Fructose co-treated with Glucose co-treated with Glyphosate] results in increased expression of FAM136B-PS mRNA (PMID 37567420)
- [lard co-treated with Cholesterol, Dietary co-treated with Dietary Sucrose co-treated with Fructose co-treated with Glucose co-treated with Glyphosate] results in increased expression of FASL mRNA (PMID 37567420)
- [lard co-treated with Cholesterol, Dietary co-treated with Dietary Sucrose co-treated with Fructose co-treated with Glucose co-treated with Glyphosate] results in decreased expression of FAT3 mRNA (PMID 37567420)
- [lard co-treated with Cholesterol, Dietary co-treated with Dietary Sucrose co-treated with Fructose co-treated with Glucose co-treated with Glyphosate] results in increased expression of FCGR4 mRNA (PMID 37567420)
- [lard co-treated with Cholesterol, Dietary co-treated with Dietary Sucrose co-treated with Fructose co-treated with Glucose co-treated with Glyphosate] results in decreased expression of FSBP mRNA (PMID 37567420)
- [lard co-treated with Cholesterol, Dietary co-treated with Dietary Sucrose co-treated with Fructose co-treated with Glucose co-treated with Glyphosate] results in decreased expression of FUT2 mRNA (PMID 37567420)
- [lard co-treated with Cholesterol, Dietary co-treated with Dietary Sucrose co-treated with Fructose co-treated with Glucose co-treated with Glyphosate] results in increased expression of GALNT6 mRNA (PMID 37567420)
- [lard co-treated with Cholesterol, Dietary co-treated with Dietary Sucrose co-treated with Fructose co-treated with Glucose co-treated with Glyphosate] results in increased expression of GBP2 mRNA (PMID 37567420)
- [lard co-treated with Cholesterol, Dietary co-treated with Dietary Sucrose co-treated with Fructose co-treated with Glucose co-treated with Glyphosate] results in increased expression of GBP3 mRNA (PMID 37567420)
- [lard co-treated with Cholesterol, Dietary co-treated with Dietary Sucrose co-treated with Fructose co-treated with Glucose co-treated with Glyphosate] results in increased expression of GBP4 mRNA (PMID 37567420)
- [lard co-treated with Cholesterol, Dietary co-treated with Dietary Sucrose co-treated with Fructose co-treated with Glucose co-treated with Glyphosate] results in increased expression of GBP7 mRNA (PMID 37567420)
- [lard co-treated with Cholesterol, Dietary co-treated with Dietary Sucrose co-treated with Fructose co-treated with Glucose co-treated with Glyphosate] results in increased expression of GBP8 mRNA (PMID 37567420)
- [lard co-treated with Cholesterol, Dietary co-treated with Dietary Sucrose co-treated with Fructose co-treated with Glucose co-treated with Glyphosate] results in increased expression of GDAP1L1 mRNA (PMID 37567420)
- [lard co-treated with Cholesterol, Dietary co-treated with Dietary Sucrose co-treated with Fructose co-treated with Glucose co-treated with Glyphosate] results in increased expression of GIMAP3 mRNA (PMID 37567420)
- [lard co-treated with Cholesterol, Dietary co-treated with Dietary Sucrose co-treated with Fructose co-treated with Glucose co-treated with Glyphosate] results in increased expression of GLIPR1 mRNA (PMID 37567420)
- [lard co-treated with Cholesterol, Dietary co-treated with Dietary Sucrose co-treated with Fructose co-treated with Glucose co-treated with Glyphosate] results in decreased expression of GLT8D2 mRNA (PMID 37567420)
- [lard co-treated with Cholesterol, Dietary co-treated with Dietary Sucrose co-treated with Fructose co-treated with Glucose co-treated with Glyphosate] results in decreased expression of GPRIN1 mRNA (PMID 37567420)
- Melatonin inhibits the reaction [Glyphosate results in increased expression of GPX3 mRNA] (PMID 33159990)
- [lard co-treated with Cholesterol, Dietary co-treated with Dietary Sucrose co-treated with Fructose co-treated with Glucose co-treated with Glyphosate] results in increased expression of GRAP2 mRNA (PMID 37567420)
- [lard co-treated with Cholesterol, Dietary co-treated with Dietary Sucrose co-treated with Fructose co-treated with Glucose co-treated with Glyphosate] results in decreased expression of GREM2 mRNA (PMID 37567420)
- [lard co-treated with Cholesterol, Dietary co-treated with Dietary Sucrose co-treated with Fructose co-treated with Glucose co-treated with Glyphosate] results in increased expression of GVIN1 mRNA (PMID 37567420)
- [lard co-treated with Cholesterol, Dietary co-treated with Dietary Sucrose co-treated with Fructose co-treated with Glucose co-treated with Glyphosate] results in increased expression of GZMB mRNA (PMID 37567420)
- [lard co-treated with Cholesterol, Dietary co-treated with Dietary Sucrose co-treated with Fructose co-treated with Glucose co-treated with Glyphosate] results in increased expression of H2-AB1 mRNA (PMID 37567420)
- [lard co-treated with Cholesterol, Dietary co-treated with Dietary Sucrose co-treated with Fructose co-treated with Glucose co-treated with Glyphosate] results in increased expression of H2-DMA mRNA (PMID 37567420)
- [lard co-treated with Cholesterol, Dietary co-treated with Dietary Sucrose co-treated with Fructose co-treated with Glucose co-treated with Glyphosate] results in increased expression of H2-DMB1 mRNA (PMID 37567420)
- [lard co-treated with Cholesterol, Dietary co-treated with Dietary Sucrose co-treated with Fructose co-treated with Glucose co-treated with Glyphosate] results in increased expression of H2-K1 mRNA (PMID 37567420)
- [lard co-treated with Cholesterol, Dietary co-treated with Dietary Sucrose co-treated with Fructose co-treated with Glucose co-treated with Glyphosate] results in increased expression of H2-M2 mRNA (PMID 37567420)
